EC 1.8.1.B1: thioredoxin glutathione reductase (BRENDA) (part 4 of 4)

Cloning:
- cloning of two trans-spliced mRNA variants that encode thioredoxin glutathione reductases (mitochondrial and cytosolic selenocysteine-containing isoforms) that possess identical glutaredoxin and thioredoxin reductase domains and differ exclusively in their N-termini; Echinococcus granulosus [Agorio 2003]
- expresion in Escherichia coli BL21 (DE3); Fasciola gigantica [Kalita 2018b]
- expressed in Escherichia coli BL21 (DE3) cells; Fasciola hepatica, Schistosoma japonicum [Maggioli 2011, Song 2012]
- expressed in Escherichia coli BL21(DE3) cells; Schistosoma mansoni, Echinococcus granulosus, Schistosoma japonicum [Huang 2011, Bonilla 2011, Han 2012]
- expression in Escherichia coli; Fasciola gigantica [Gupta 2016, Changklungmoa 2015]
- expression in Escherichia coli as a six-histidine tagged protein. Recombinant His-SmTGR, which would not have a penultimate selenocysteine when expressed in Escherichia coli, has no measurable activity in the insulin reduction assay; Schistosoma mansoni [Alger 2002]
- expresssion in Escherichia coli, truncated form without the last two residues Sec597Gly598; Schistosoma japonicum [Li 2014]
- recombinant enzyme with a fused bacterial-type SECIS element is expressed in Escherichia coli strain BL21(DE3); Schistosoma mansoni [Lea 2008]
- recombinant TGR is mostly insoluble when expressed in Escherichi coli, and neither cloning of the enzyme that contain various tags nor coexpression of TGR with chaperones increases its solubility; Mus musculus [Sun 2005]
- the human enzyme is recombinantly produced (hTGR) by fusing its open reading frame with a bacterial selenocysteine insertion sequence element and coexpressing the construct in Escherichia coli together with the selA, selB, and selC genes. Additionally, the Sec->Cys mutant (hTGRU642C) of the full-length protein, the isolated TrxR domain (hTGR151-643) and the Grx domain containing a monothiol active site (hTGR1-150) are produced; Homo sapiens [Brandstaedter 2018]
- the ORF of Ov-TGR is inserted into pABC2 plasmid and transformed into Escherichia coli strain C321.DETLTAA to facilitate selenocysteine incorporation; Opisthorchis viverrini [Prum 2020]

Purification:
- 2',5'-ADP Sepharose column chromatography and Sephadex G-25 gel filtration; Schistosoma mansoni [Huang 2011]
- ADP-agarose column chromatography; Schistosoma japonicum [Song 2012]
- ammonium sulfate precipitation, Ni-NTA column chromatography, GSH-Sepharose column chromatography, and 2',5'-ADP-Sepharose column chromatography; Fasciola hepatica [Maggioli 2011]
- DEAE-Sephacel gel filtration, hydroxyapatite chromatography column chromatography, and Cibacron blue chromatography column chromatography; Taenia crassiceps [Guevara-Flores 2010]
- Ni-NTA column chromatography; Echinococcus granulosus [Bonilla 2011]
- nickel affinity column chromatography; Schistosoma japonicum [Han 2012]
- recombinant enzyme; Schistosoma mansoni [Alger 2002]
- recombinantly produced human enzyme (hTGR), the Sec->Cys mutant (hTGRU642C) of the full-length protein, the isolated TrxR domain (hTGR151-643) and the Grx domain containing a monothiol active site (hTGR1-150) are produced; Homo sapiens [Brandstaedter 2018]
- small amounts of the soluble enzyme are obtained by purifying it from a large quantity of cells, in which protein synthesis is induced slowly for a period of 24 h at a low temperature; Mus musculus [Sun 2005]

Application:
- analysis (development of a cost sensitive classification model to evaluate the biological activity of inhibitors. Random forest analysis revealed 10 highly enriched scaffolds in the actives dataset. Models are evaluated using docking approaches); Schistosoma mansoni [Gaba 2014]
- drug development (identification of inhibitory compounds facilitates further development of anti-schistosomiasis drugs with novel mechanism of action); Schistosoma mansoni [Lyu 2020]
- medicine (TGR is a key target for antischistosomal drug development); Schistosoma mansoni [Kuntz Angela 2007]
- medicine (enzyme can be used as a diagnostic target antigen for Schistosama mansoni infection in serum and urine. Sandwich ELISA detects the protein with high diagnostic efficiency in individuals with high or low worm burden); Schistosoma mansoni [El Gendy 2013]
- medicine (identification of oxadiazole 2-oxides (TGR inhibitors) as new lead compounds for schistosomiasis chemotherapy); Schistosoma mansoni [Sayed 2008]
- medicine (quantitative high-throughput screen identifies inhibitors of the Schistosoma mansoni redox cascade, several of which are highly potent and should serve both as mechanistic tools for probing the redox balance in Schistosome mansoni, and starting points for developing medicinal leads for treatments for schistosomiasis); Schistosoma mansoni [Simeonov 2008]
- medicine (the enzyme is a drug target for schistosomiasis); Schistosoma mansoni [Huang 2011]
- medicine (the enzyme is a drug target in schistosomiasis); Schistosoma mansoni [Prast-Nielsen 2011]
- medicine (the enzyme is a potential target for development of novel agents against schistosomes); Schistosoma japonicum [Song 2012]
- medicine (the enzyme is a promising target for anti Fasciola treatments); Fasciola hepatica [Maggioli 2011]
- medicine (the enzyme presents a target for anti-schistosomiasis drug development); Schistosoma mansoni [Lea 2008]

Names used:
- cTGR; Echinococcus granulosus, Schistosoma mansoni [Salinas 2004]
- DmTrxR; Drosophila melanogaster [Huang 2008]
- EgTGR; Echinococcus granulosus [Agorio 2003]
- mTGR; Echinococcus granulosus [Salinas 2004]
- SmTGR; Schistosoma mansoni [Alger 2002, Angelucci 2008]
- TGR; Mus musculus, Schistosoma mansoni, Gallus gallus, Homo sapiens, Rattus norvegicus, Bos taurus, Xenopus laevis, Danio rerio, Pan troglodytes, Takifugu rubripes, Tetraodon nigroviridis, Echinococcus granulosus, Schistosoma japonicum, Fasciola hepatica, Taenia crassiceps, Schistosoma haematobium, Opisthorchis viverrini, Fasciola gigantica [Su 2005, Lea 2008, Sun 2005, Jurado 2003, Bonilla 2008, Sayed 2008, Kuntz Angela 2007, Simeonov 2008, Huang 2011, Cao 2013, Maggioli 2011, Bonilla 2011, Guevara-Flores 2010, Han 2012, Song 2012, Dobrovolska 2012, Silvestri 2018, Lyu 2020, Tripathi 2020, Fata 2021, Prum 2020, Salinas 2017, Kalita 2019, Rendon 2018, Brandstaedter 2018]
- TGR; further papers [Guevara-Flores 2019]
- TGR (also know as TXNRD3/TrxR3); Schistosoma mansoni [Prast-Nielsen 2011]
- TGRsec; Fasciola gigantica [Kalita 2018a]
- thioredoxin glutathione reductase; Schistosoma mansoni, Echinococcus granulosus, Schistosoma japonicum, Schistosoma haematobium, Opisthorchis viverrini, Fasciola gigantica, Homo sapiens, Taenia crassiceps [Lea 2008, Agorio 2003, Bonilla 2008, Alger 2002, Sayed 2008, Angelucci 2008, Silvestri 2018, Lyu 2020, Tripathi 2020, Fata 2021, Prum 2020, Salinas 2017, Kalita 2018a, Kalita 2019, Kalita 2018b, Brandstaedter 2018, Guevara-Flores 2019]
- thioredoxin-glutathione reductase; Mus musculus, Taenia crassiceps, Schistosoma mansoni, Fasciola hepatica, Echinococcus granulosus, Schistosoma japonicum [Su 2005, Rendon 2004, Prast-Nielsen 2011, Maggioli 2011, Bonilla 2011, Guevara-Flores 2010, Song 2012, Rendon 2018]
- thioredoxin/glutathione reductase; Gallus gallus, Mus musculus, Homo sapiens, Rattus norvegicus, Bos taurus, Xenopus laevis, Danio rerio, Pan troglodytes, Takifugu rubripes, Tetraodon nigroviridis, Schistosoma mansoni [Sun 2005, Simeonov 2008]

References:
[Su 2005] Su, D.; Novoselov, S.V.; Sun, Q.A.; Moustafa, M.E.; Zhou, Y.; Oko, R.; Hatfield, D.L.; Gladyshev, V.N. Mammalian selenoprotein thioredoxin/glutathione reductase: roles in disulfide bond formation and sperm maturation (2005), J. Biol. Chem., 280, 26491-26498.
[Rendon 2004] Rendon, J.L.; del Arenal, I.P.; Guevara-Flores, A.; Uribe, A.; Plancarte, A.; Mendoza-Hernandez, G. Purification, characterization and kinetic properties of the multifunctional thioredoxin-glutathione reductase from Taenia crassiceps metacestode (cysticerci) (2004), Mol. Biochem. Parasitol., 133, 61-69.
[Lea 2008] Lea, W.A.; Jadhav, A.; Rai, G.; Sayed, A.A.; Cass, C.L.; Inglese, J.; Williams, D.L.; Austin, C.P.; Simeonov, A. A 1,536-well-based kinetic HTS assay for inhibitors of Schistosoma mansoni thioredoxin glutathione reductase (2008), Assay Drug Dev. Technol., 6, 551-555.
[Sun 2005] Sun, Q.A.; Su, D.; Novoselov, S.V.; Carlson, B.A.; Hatfield, D.L.; Gladyshev, V.N. Reaction mechanism and regulation of mammalian thioredoxin/glutathione reductase (2005), Biochemistry, 44, 14528-14537.
[Huang 2008] Huang, H.H.; Arscott, L.D.; Ballou, D.P.; Williams, C.H. Acid-base catalysis in the mechanism of thioredoxin reductase from Drosophila melanogaster (2008), Biochemistry, 47, 1721-1731.
[Agorio 2003] Agorio, A.; Chalar, C.; Cardozo, S.; Salinas, G. Alternative mRNAs arising from trans-splicing code for mitochondrial and cytosolic variants of Echinococcus granulosus thioredoxin glutathione reductase (2003), J. Biol. Chem., 278, 12920-12928.
[Jurado 2003] Jurado, J.; Prieto-Alamo, M.J.; Madrid-Risquez, J.; Pueyo, C. Absolute gene expression patterns of thioredoxin and glutaredoxin redox systems in mouse (2003), J. Biol. Chem., 278, 45546-45554.
[Bonilla 2008] Bonilla, M.; Denicola, A.; Novoselov, S.V.; Turanov, A.A.; Protasio, A.; Izmendi, D.; Gladyshev, V.N.; Salinas, G. Platyhelminth mitochondrial and cytosolic redox homeostasis is controlled by a single thioredoxin glutathione reductase and dependent on selenium and glutathione (2008), J. Biol. Chem., 283, 17898-17907.
[Alger 2002] Alger, H.M.; Williams, D.L. The disulfide redox system of Schistosoma mansoni and the importance of a multifunctional enzyme, thioredoxin glutathione reductase (2002), Mol. Biochem. Parasitol., 121, 129-139.
[Sayed 2008] Sayed, A.A.; Simeonov, A.; Thomas, C.J.; Inglese, J.; Austin, C.P.; Williams, D.L. Identification of oxadiazoles as new drug leads for the control of schistosomiasis (2008), Nat. Med., 14, 407-412.
[Kuntz Angela 2007] Kuntz Angela, N.; Davioud-Charvet, E.; Sayed Ahmed, A.; Califf Lindsay, L.; Dessolin, J.; Arner Elias, S.J.; Williams David, L. Thioredoxin glutathione reductase from Schistosoma mansoni: an essential parasite enzyme and a key drug target (2007), PLoS Med., 4, e206.
[Simeonov 2008] Simeonov, A.; Jadhav, A.; Sayed, A.A.; Wang, Y.; Nelson, M.E.; Thomas, C.J.; Inglese, J.; Williams, D.L.; Austin, C.P. Quantitative high-throughput screen identifies inhibitors of the Schistosoma mansoni redox cascade (2008), PLoS Negl. Trop. Dis., 2, e127.
[Angelucci 2008] Angelucci, F.; Miele, A.E.; Boumis, G.; Dimastrogiovanni, D.; Brunori, M.; Bellelli, A. Glutathione reductase and thioredoxin reductase at the crossroad: the structure of Schistosoma mansoni thioredoxin glutathione reductase (2008), Proteins, 72, 936-945.
[Salinas 2004] Salinas, G.; Selkirk, M.E.; Chalar, C.; Maizels, R.M.; Fernandez, C. Linked thioredoxin-glutathione systems in platyhelminths (2004), Trends Parasitol., 20, 340-346.
[Huang 2011] Huang, H.H.; Day, L.; Cass, C.L.; Ballou, D.P.; Williams, C.H.; Williams, D.L. Investigations of the catalytic mechanism of thioredoxin glutathione reductase from Schistosoma mansoni (2011), Biochemistry, 50, 5870-5882.
[Prast-Nielsen 2011] Prast-Nielsen, S.; Huang, H.H.; Williams, D.L. Thioredoxin glutathione reductase: its role in redox biology and potential as a target for drugs against neglected diseases (2011), Biochim. Biophys. Acta, 1810, 1262-1271.
[Cao 2013] Cao, Y.; Zhao, B.; Han, Y.; Zhang, J.; Li, X.; Qiu, C.; Wu, X.; Hong, Y.; Ai, D.; Lin, J.; Fu, Z. Gene gun bombardment with DNA-coated golden particles enhanced the protective effect of a DNA vaccine based on thioredoxin glutathione reductase of Schistosoma japonicum (2013), BioMed Res. Int., 2013, 952416.
[Maggioli 2011] Maggioli, G.; Silveira, F.; Martin-Alonso, J.M.; Salinas, G.; Carmona, C.; Parra, F. A recombinant thioredoxin-glutathione reductase from Fasciola hepatica induces a protective response in rabbits (2011), Exp. Parasitol., 129, 323-330.
[Bonilla 2011] Bonilla, M.; Denicola, A.; Marino, S.M.; Gladyshev, V.N.; Salinas, G. Linked thioredoxin-glutathione systems in platyhelminth parasites: alternative pathways for glutathione reduction and deglutathionylation (2011), J. Biol. Chem., 286, 4959-4967.
[Guevara-Flores 2010] Guevara-Flores, A.; Del Arenal, I.P.; Mendoza-Hernandez, G.; Pardo, J.P.; Flores-Herrera, O.; Rendon, J.L. Mitochondrial thioredoxin-glutathione reductase from larval Taenia crassiceps (Cysticerci) (2010), J. Parasitol. Res., 2010, 2010.
[Han 2012] Han, Y.; Zhang, M.; Hong, Y.; Zhu, Z.; Li, D.; Li, X.; Fu, Z.; Lin, J. Characterization of thioredoxin glutathione reductase in Schiotosoma japonicum (2012), Parasitol. Int., 61, 475-480.
[Song 2012] Song, L.; Li, J.; Xie, S.; Qian, C.; Wang, J.; Zhang, W.; Yin, X.; Hua, Z.; Yu, C. Thioredoxin glutathione reductase as a novel drug target: evidence from Schistosoma japonicum (2012), PLoS ONE, 7, e31456.
[Dobrovolska 2012] Dobrovolska, O.; Shumilina, E.; Gladyshev, V.N.; Dikiy, A. Structural analysis of glutaredoxin domain of Mus musculus thioredoxin glutathione reductase (2012), PLoS ONE, 7, e52914.
[Li 2014] Li, Y.; Wu, Q.; Peng, Y.; Huang, F.; Li, X.; Chen, L.; Shi, D.; Zhou, X.; Fan, X. Expression, crystallization and preliminary X-ray diffraction analysis of thioredoxin glutathione reductase from Schistosoma japonicum in complex with FAD (2014), Acta Crystallogr. Sect. F, 70, 92-96 .
[Gupta 2016] Gupta, A.; Kesherwani, M.; Velmurugan, D.; Tripathi, T. Fasciola gigantica thioredoxin glutathione reductase Biochemical properties and structural modeling (2016), Int. J. Biol. Macromol., 89, 152-160 .
[El Gendy 2013] El Gendy, A.; Rabie, I.; El Deeb, S.; El Amir, A. Importance of Schistosoma mansoni thioredoxin glutathione reductase 1- evaluation of its role in schistosomiasis diagnosis in human (2013), J. Med. Sci., 13, 635-646 .
[Changklungmoa 2015] Changklungmoa, N.; Kueakhai, P.; Sangpairoj, K.; Chaichanasak, P.; Jaikua, W.; Riengrojpitak, S.; Sobhon, P.; Chaithirayanon, K. Molecular cloning and characterization of Fasciola gigantica thioredoxin-glutathione reductase (2015), Parasitol. Res., 114, 2119-2127 .
[Gaba 2014] Gaba, S.; Jamal, S.; Drug Discovery Consortium, O.; Scaria, V. Cheminformatics models for inhibitors of Schistosoma mansoni thioredoxin glutathione reductase (2014), Sci. World J., 2014, 957107 .
[Silvestri 2018] Silvestri, I.; Lyu, H.; Fata, F.; Boumis, G.; Miele, A.E.; Ardini, M.; Ippoliti, R.; Bellelli, A.; Jadhav, A.; Lea, W.A.; Simeonov, A.; Cheng, Q.; Arner, E.S.J.; Thatcher, G.R.J.; Petukhov, P.A.; Williams, D.L.; Angelucci, F. Fragment-based discovery of a regulatory site in thioredoxin glutathione reductase acting as ''Doorstop'' for NADPH Entry (2018), ACS Chem. Biol., 13, 2190-2202 .
[Lyu 2020] Lyu, H.; Petukhov, P.A.; Banta, P.R.; Jadhav, A.; Lea, W.A.; Cheng, Q.; Arner, E.S.J.; Simeonov, A.; Thatcher, G.R.J.; Angelucci, F.; Williams, D.L. Characterization of lead compounds targeting the selenoprotein thioredoxin glutathione reductase for treatment of Schistosomiasis (2020), ACS Infect. Dis., 6, 393-405 .
[Tripathi 2020] Tripathi, T.; Chetri, P.B. Potent inhibitors of thioredoxin glutathione reductase grail of anti-Schistosome drug within reach? (2020), ACS Infect. Dis., 6, 893-895 .
[Fata 2021] Fata, F.; Silvestri, I.; Ardini, M.; Ippoliti, R.; Di Leandro, L.; Demitri, N.; Polentarutti, M.; Di Matteo, A.; Lyu, H.; Thatcher, G.R.J.; Petukhov, P.A.; Williams, D.L.; Angelucci, F. Probing the surface of a parasite drug target thioredoxin glutathione reductase using small molecule fragments (2021), ACS Infect. Dis., 7, 1932-1944 .
[Prum 2020] Prum, S.; Plumworasawat, S.; Chaiyadet, S.; Saichua, P.; Thanan, R.; Laha, T.; Laohaviroj, M.; Sripa, B.; Suttiprapa, S. Characterization and in vitro functional analysis of thioredoxin glutathione reductase from the liver fluke Opisthorchis viverrini (2020), Acta Trop., 210, 105621 .
[Salinas 2017] Salinas, G.; Gao, W.; Wang, Y.; Bonilla, M.; Yu, L.; Novikov, A.; Virginio, V.G.; Ferreira, H.B.; Vieites, M.; Gladyshev, V.N.; Gambino, D.; Dai, S. The enzymatic and structural basis for inhibition of Echinococcus granulosus thioredoxin glutathione reductase by gold(I) (2017), Antioxid. Redox Signal., 27, 1491-1504 .
[Kalita 2018a] Kalita, P.; Shukla, H.; Gadhave, K.; Giri, R.; Tripathi, T. Role of the glutaredoxin domain and FAD in the stabilization of thioredoxin glutathione reductase (2018), Arch. Biochem. Biophys., 656, 38-45 .
[Kalita 2019] Kalita, P.; Shukla, H.; Das, K.C.; Tripathi, T. Conserved Arg451 residue is critical for maintaining the stability and activity of thioredoxin glutathione reductase (2019), Arch. Biochem. Biophys., 674, 108098 .
[Kalita 2018b] Kalita, P.; Shukla, H.; Shukla, R.; Tripathi, T. Biochemical and thermodynamic comparison of the selenocysteine containing and non-containing thioredoxin glutathione reductase of Fasciola gigantica (2018), Biochim. Biophys. Acta Gen. Subj., 1862, 1306-1316 .
[Rendon 2018] Rendon, J.L.; Miranda-Leyva, M.; Guevara-Flores, A.; Martinez-Gonzalez, J.J.; Del Arenal, I.P.; Flores-Herrera, O.; Pardo, J.P. Insight into the mechanistic basis of the hysteretic-like kinetic behavior of thioredoxin-glutathione reductase (TGR) (2018), Enzyme Res., 2018, 3215462 .
[Brandstaedter 2018] Brandstaedter, C.; Fritz-Wolf, K.; Weder, S.; Fischer, M.; Hecker, B.; Rahlfs, S.; Becker, K. Kinetic characterization of wild-type and mutant human thioredoxin glutathione reductase defines its reaction and regulatory mechanisms (2018), FEBS J., 285, 542-558 .
[Guevara-Flores 2019] Guevara-Flores, A.; Martinez-Gonzalez, J.J.; Herrera-Juarez, A.M.; Rendon, J.L.; Gonzalez-Andrade, M.; Torres Duran, P.V.; Enriquez-Habib, R.G.; Del Arenal Mena, I.P. Effect of curcuminoids and curcumin derivate products on thioredoxin-glutathione reductase from Taenia crassiceps cysticerci. Evidence suggesting a curcumin oxidation product as a suitable inhibitor (2019), PLoS ONE, 14, e0220098 .